# JAK2
Organism: Homo sapiens
Modification: phosphorylation
Protein name: Tyrosine-protein kinase JAK2

Substrates and sites (the sources may list a subunit or partner of the modifying enzyme):
ARHGEF1: Tyr738 [PhosphoSite, REACH, SIGNOR, dbPTM; PMID 20098430, 25981295]; Tyr753 [PhosphoSite]
ATOH1: Tyr80 [SIGNOR; PMID 29168692]
BECN1: Tyr333 [PhosphoSite, REACH, SIGNOR, Sparser; PMID 34131122]
BRD4: Tyr97 [PhosphoSite, SIGNOR; PMID 34290255]; Tyr98 [PhosphoSite, SIGNOR; PMID 34290255]
CCR2: Tyr139 [HPRD, KEA, PhosphoNetworks, PhosphoSite, REACH, RLIMS-P, SIGNOR, phosphoELM; PMID 9670957]
CDKN1B: Tyr88 [REACH, RLIMS-P, Reactome, SIGNOR, Sparser; PMID 21423214, 25463440]
CSF2RB: Tyr593 [KEA; PMID 10362354, 9257712]; Tyr628 [KEA; PMID 10362354, 9257712, 9677359]
CTLA4: Tyr201 [HPRD, KEA, PhosphoNetworks, PhosphoSite, SIGNOR, phosphoELM; PMID 10842319, 9813138, 9973379]
EGFR: Tyr1069 [HPRD, KEA, PhosphoSite, SIGNOR, phosphoELM; PMID 10635327, 16799092, 17016520, 17389395, 18669648, 18691976, 9363897, 15302935, 17081983]
EPOR: Tyr368 [HPRD, KEA, PhosphoNetworks, PhosphoSite, SIGNOR, phosphoELM; PMID 12441334, 10579919]; Tyr426 [HPRD, KEA, PhosphoSite, SIGNOR, phosphoELM; PMID 12441334, 10579919, 10660611, 12027890]; Tyr454 [BEL-Large-Corpus, HPRD, KEA, PhosphoSite, SIGNOR, phosphoELM; PMID 12441334, 10579919, 12027890, 15212693]; Tyr456 [HPRD, KEA, PhosphoNetworks, PhosphoSite, SIGNOR, phosphoELM; PMID 12441334, 10579919, 11443118, 12027890]; Tyr468 [HPRD, KEA, PhosphoSite, SIGNOR; PMID 12441334]; Tyr485 [HPRD, KEA, PhosphoSite, SIGNOR; PMID 12441334]; Tyr489 [HPRD, KEA, PhosphoSite, SIGNOR, phosphoELM; PMID 12441334, 10579919, 9573010]; Tyr504 [HPRD, KEA, PhosphoSite, SIGNOR, phosphoELM; PMID 12441334, 10579919, 7559499, 9573010]
EZH2: Tyr641 [PhosphoSite, REACH, SIGNOR, Sparser; PMID 24469040, 25038756, 27468692, 27494834, 30159126, 33732505, 33849069]; Tyr646 [PhosphoSite]
GAB2: Tyr643 [HPRD, PhosphoSite, REACH, SIGNOR, Sparser, phosphoELM; PMID 18644434]
GHR: Tyr332 [KEA, PhosphoNetworks, phosphoELM; PMID 9121492]; Tyr487 [KEA, PhosphoNetworks, phosphoELM; PMID 9121492]; Tyr534 [KEA; PMID 8647880, 9121492]; Tyr566 [KEA, PhosphoNetworks; PMID 8647880, 9121492]; Tyr627 [KEA; PMID 8647880, 9121492]
GRB2: Tyr7 [PhosphoSite]; Tyr37 [PhosphoSite]; Tyr52 [PhosphoSite]; Tyr209 [HPRD, PhosphoSite, phosphoELM]
GTF2I: Tyr248 [HPRD, KEA, PhosphoSite, RLIMS-P, SIGNOR, phosphoELM; PMID 11313464, 11373296, 11934902, 9012831, 9837922]
H3C3: Tyr42 [PhosphoSite]
IFNGR1: Tyr457 [KEA; PMID 8156998]
IL6ST: Tyr683 [KEA; PMID 10661409]
JAK2: Tyr119 [KEA, PhosphoSite; PMID 17024180]; Tyr201 [HPRD, KEA, PhosphoSite, SIGNOR; PMID 17027227, 7889566]; Tyr206 [HPRD, KEA; PMID 17027227]; Tyr221 [HPRD, KEA, PhosphoSite, RLIMS-P, SIGNOR; PMID 15143187, 15143188, 15575979]; Tyr317 [SIGNOR; PMID 19364823]; Ser523 [PhosphoSite, SIGNOR; PMID 21841788]; Tyr570 [HPRD, KEA, PhosphoSite, RLIMS-P, SIGNOR, phosphoELM; PMID 15143187, 15143188, 17389395, 18491316, 16464493, 16705159, 21841788, 27924280]; Tyr637 [KEA, SIGNOR; PMID 15530433, 19364823]; Tyr813 [HPRD, KEA, PhosphoSite, RLIMS-P, SIGNOR, phosphoELM; PMID 15121872, 15767667, 19381268]; Tyr868 [RLIMS-P, SIGNOR; PMID 20304997]; Tyr913 [KEA; PMID 18682290]; Tyr918 [KEA; PMID 15530433]; Tyr934 [KEA; PMID 15530433]; Tyr940 [KEA; PMID 15530433]; Tyr966 [SIGNOR; PMID 20304997]; Tyr972 [KEA, SIGNOR; PMID 15530433, 20304997]; Tyr1007 [HPRD, KEA, PhosphoSite, REACH, RLIMS-P, SIGNOR, phosphoELM; PMID 11593427, 15143187, 9111318, 15793561, 15923602, 16705159, 16705160, 22087308, 25354842, 33731692]; Tyr1008 [HPRD, KEA, PhosphoSite, REACH, RLIMS-P, phosphoELM; PMID 11818507, 9111318, 15143187, 21789226, 33731692]
KDM3A: Tyr1101 [SIGNOR; PMID 30377265]
LEPR: Tyr986 [SIGNOR, Sparser; PMID 11018044, 34006608]; Tyr1141 [REACH, SIGNOR, Sparser; PMID 11018044, 11970889, 31167202, 32069871, 32976556, 33338554, 33637536]
MAP3K5: Tyr718 [PhosphoSite, REACH, RLIMS-P, SIGNOR, Sparser; PMID 19287004]
MAPK1: Tyr187 [HPRD, KEA, PhosphoSite, phosphoELM; PMID 11971971, 1378617, 15592455, 15935618, 15972258, 16094384, 16153436, 91184134]
MAPK3: Tyr204 [HPRD, KEA, PhosphoSite, phosphoELM; PMID 11971971, 15466476, 16464493, 17081983, 7687743, 7867743, 8626767]
PAK1: Tyr153 [PhosphoSite, RLIMS-P, Sparser; PMID 17726028, 25466889, 25472536, 26944939, 27542844]; Tyr201 [KEA, PhosphoSite, RLIMS-P; PMID 17726028, 27542844]; Tyr285 [PhosphoSite, REACH, RLIMS-P, Sparser; PMID 25466889, 25472536]
PDHA1: Tyr301 [PhosphoSite]
PDK1: Tyr243 [PhosphoSite, REACH; PMID 22195962]
PDP1: Tyr94 [SIGNOR; PMID 24962578]
PRLR: Ser349 [PhosphoSite]
PRMT5: Tyr297 [PhosphoSite, Reactome, SIGNOR; PMID 21316606]; Tyr304 [PhosphoSite, REACH, Reactome, Sparser; PMID 25662273, 30289978]; Tyr307 [PhosphoSite, Reactome]
PTPN11: Tyr304 [SIGNOR; PMID 8995399]; Tyr327 [KEA, SIGNOR; PMID 8995399]
RAF1: Tyr340 [HPRD, KEA, PhosphoSite, SIGNOR, phosphoELM; PMID 11134016, 8876196, 9689060]; Tyr341 [HPRD, KEA, PhosphoSite, Reactome, SIGNOR, phosphoELM; PMID 10205168, 8876196]
SH2B1: Tyr439 [phosphoELM]; Tyr494 [phosphoELM]
SIRPA: Tyr496 [HPRD, KEA, PhosphoSite; PMID 10842184, 17016520, 17389395]
SOCS3: Tyr204 [KEA, PhosphoSite, REACH, phosphoELM; PMID 12783885, 25682267]; Tyr221 [KEA, PhosphoSite, REACH, phosphoELM; PMID 12783885, 15173187, 25682267]
STAP2: Tyr22 [HPRD, PhosphoSite, phosphoELM]; Tyr250 [HPRD, KEA, PhosphoSite, SIGNOR, phosphoELM; PMID 12540842]; Tyr310 [HPRD, KEA, PhosphoSite, SIGNOR, phosphoELM; PMID 12540842]; Tyr322 [HPRD, PhosphoSite, phosphoELM]
STAT1: Tyr701 [HPRD, KEA, PhosphoSite, REACH, RLIMS-P, SIGNOR, Sparser, phosphoELM; PMID 10918587, 11152457, 11294897, 11839738, 12637327, 12817007, 15322115, 7543024, 7657660, 7690989, 10748192, 10982844, 11438544, 7592750, 9355737, 19508864, 19787091, 21207025, 25535282, 25950470, 30373602, 31506076, 33731692, 14978237]
STAT3: Tyr704 [HPRD, KEA; PMID 10918587, 11294897, 11350938, 11940572, 12244095, 12576423, 12626508, 14551213, 17016520, 17389395, 19901323, 8626374]; Tyr705 [HPRD, KEA, NCI-PID, PhosphoSite, REACH, RLIMS-P, SIGNOR, Sparser, phosphoELM; PMID 10918587, 11294897, 11350938, 11940572, 12244095, 12576423, 12626508, 14551213, 16497976, 17016520, 17389395, 19901323, 8626374, 11429593, 11850821, 15592455, 8272872, 9083098, 9305919, 9566874, 9582023, 10207096, 12529382, 15322111, 18525315, 20798359, 21285325, 22000926, 22268811, 22293089, 22470194, 23084476, 23166634, 23326583, 23406316, 24501689, 25986861, 26188635, 26283544, 26664907, 27279256, 27783096, 28827891, 28884137, 28923114, 28978186, 29147463, 29290793, 29449694, 29464030, 29630659, 30404206, 31871498, 32030510, 32144852, 32731620, 32929154, 33140053, 33277798, 33361763, 33526787, 33795649, 34066153, 34072430, 34542605, 9575217]
STAT4: Tyr693 [REACH, SIGNOR, Sparser; PMID 16324152, 33793419]
STAT5A: Tyr694 [HPRD, KEA, NCI-PID, PhosphoNetworks, PhosphoSite, REACH, SIGNOR, Sparser, dbPTM, phosphoELM; PMID 11413148, 16497976, 17016520, 17389395, 7925280, 8617237, 11641791, 15256422, 17081983, 15504549, 28676702, 30847297, 9575217, 12529425, 18083107, 19534553]
TET2: Tyr1939 [PhosphoSite, REACH, SIGNOR, Sparser; PMID 30944118, 31101629, 33048426, 33085059]; Tyr1964 [PhosphoSite, SIGNOR; PMID 30944118]